Sarpagan-17-ol (cpd08446) in ModelSEED biochemistry

formula C19H22N2O, charge 0, mass 294.0; SMILES C/C=C1/CN2[C@H]3C[C@H]1[C@@H](CO)[C@@H]2Cc1c3[nH]c2ccccc12; InChIKey VXTDUGOBAOLMED-PQKPIAESSA-N

Synonyms: 10-Deoxysarpagine; 10-deoxysarpagine

KEGG C11635; MetaCyc 10-DEOXYSARPAGINE

Consumed in:
- NADP + Sarpagan-17-ol <=> NADPH + H+ + Vellosimine (rxn04060, EC 1.1.1.273)
- NADPH + O2 + 2 H+ + Sarpagan-17-ol => H2O + NADP + Sarpagine (rxn04061, EC 1.14.13.91)
- O2 + 2 H+ + Sarpagan-17-ol + NADH-P-OR-NOP <=> H2O + Sarpagine + NAD-P-OR-NOP (rxn17103, EC 1.14.13.91)
- NADH + O2 + 2 H+ + Sarpagan-17-ol => H2O + NAD + Sarpagine (rxn35623, EC 1.14.13.91)
- O2 + Sarpagan-17-ol + Reduced flavin <=> H2O + Sarpagine + Flavin (rxn42107, EC 1.14.14.136)